Organism: Homo sapiens
Source: CORUM
Purification: coimmunoprecipitation
Reference: PMID 17726369

Subunits (2):
- ITGB1 (integrin subunit beta 1): Integrin beta-1
- NRP1 (neuropilin 1): Neuropilin-1

Complex: ITGB1-NRP1 complex
NP-1 interacts with integrin beta1 to coordinate signaling events that promote cell adherence and invasiveness.
Functions: plasma membrane; cell adhesion
